Reaction: 2-oxoglutarate (MNXM1368744) + L-arogenate (MNXM696) = prephenate (MNXM737312) + L-glutamate (MNXM741173)
Mass and charge balanced.
Compounds:
- 2-oxoglutarate (MNXM1368744; chebi:16810), C5H4O5, charge -2, SMILES O=C([O-])CCC(=O)C(=O)[O-]
- L-arogenate (MNXM696; chebi:58180), C10H12NO5, charge -1, SMILES [NH3+][C@@H](CC1(C(=O)[O-])C=CC(O)C=C1)C(=O)[O-]
- prephenate (MNXM737312; chebi:29934), C10H8O6, charge -2, SMILES O=C([O-])C(=O)C[C@]1(C(=O)[O-])C=C[C@@H](O)C=C1
- L-glutamate (MNXM741173; chebi:29985), C5H8NO4, charge -1, SMILES [NH3+][C@@H](CCC(=O)[O-])C(=O)[O-]

The same reaction in each source database:
- BiGG: 2-Oxoglutarate + L-Arogenate = L-Glutamate + H+ + Prephenate
- KEGG: L-Arogenate + 2-Oxoglutarate <=> Prephenate + L-Glutamate
- MetaCyc: L-arogenate + 2-oxoglutarate <=> prephenate + L-glutamate
- Rhea: L-arogenate + 2-oxoglutarate = prephenate + L-glutamate
- SABIO-RK: 2-Oxoglutarate + L-Arogenate = L-Glutamate + Prephenate
- ModelSEED: 2-Oxoglutarate + Pretyrosine = L-Glutamate + Prephenate
- ModelSEED: L-Glutamate + Prephenate = 2-Oxoglutarate + Pretyrosine
- VMH: 2-Oxoglutarate + L-Arogenate => L-glutamate + Prephenate

Names: Prephenate transaminase; L-arogenate:2-oxoglutarate aminotransferase; Aromatic amino acid transferase; L-glutamate:prephenate aminotransferase; PAT (ambiguous); R07276; glutamate-prephenate aminotransferase; l-arogenate aminotransferase; prephenate transaminase (ambiguous); PREPHENATE-TRANSAMINE-RXN.d; PREPHENATE-TRANSAMINE-RXN.m; aspartate transaminase; glutamate--prephenate aminotransferase
EC numbers: 2.6.1.1 (aspartate transaminase); 2.6.1.79 (glutamate--prephenate aminotransferase)
Source identifiers: BiGG AROAT, KEGG R07276, MetaCyc PREPHENATE-TRANSAMINE-RXN, Rhea 22880, SABIO-RK 9205, ModelSEED rxn05036, ModelSEED rxn28083, ModelSEED rxn28084, VMH LAGAT
MetaNetX MNXR149850
